2'-Deoxy-5-hydroxymethylcytidine-5'-diphosphate (cpd07923) in ModelSEED biochemistry

formula C10H15N3O11P2, charge -2, mass 415.0; SMILES Nc1nc(=O)n([C@H]2C[C@H](O)[C@@H](COP(=O)([O-])OP(=O)([O-])O)O2)cc1CO; InChIKey RQKDPSTWKKMBPM-XLPZGREQSA-L

KEGG C11038; MetaCyc DEOXY-HYDROXYMETHYLCYTIDINE-DIP

Consumed in:
- ATP + 2'-Deoxy-5-hydroxymethylcytidine-5'-diphosphate <=> ADP + 2'-Deoxy-5-hydroxymethylcytidine-5'-triphosphate (rxn00107, EC 2.7.4.6)
- ADP + 2'-Deoxy-5-hydroxymethylcytidine-5'-diphosphate <=> ATP + 5-Hydroxymethyldeoxycytidylate (rxn00108, EC 2.7.4.12)